Pathway: coenzyme A biosynthesis
Organism: Bordetella avium (strain 197N)

Class: Cofactor biosynthesis

Sub-pathway: CoA from (R)-pantothenate
Step 1 of 5: Type III pantothenate kinase, gene coaX (BAV0128), UniProt Q2L1G9, EC 2.7.1.33
  (R)-pantothenate + ATP = (R)-4'-phosphopantothenate + ADP + H(+) [RHEA:16373]
  Cofactors: NH4(+), K(+)
  Location: Cytoplasm
  Function: Catalyzes the phosphorylation of pantothenate (Pan), the first step in CoA biosynthesis.
  Evidence for the pathway: by sequence model
Step 4 of 5: Phosphopantetheine adenylyltransferase, gene coaD (BAV0563), UniProt Q2KY40, EC 2.7.7.3
  (R)-4'-phosphopantetheine + ATP + H(+) = 3'-dephospho-CoA + diphosphate [RHEA:19801]
  Cofactors: Mg(2+)
  Location: Cytoplasm
  Function: Reversibly transfers an adenylyl group from ATP to 4'-phosphopantetheine, yielding dephospho-CoA (dPCoA) and pyrophosphate.
  Evidence for the pathway: by sequence model
Step 5 of 5: Dephospho-CoA kinase, gene coaE (BAV3045), UniProt Q2KUM5, EC 2.7.1.24
  3'-dephospho-CoA + ATP = ADP + CoA + H(+) [RHEA:18245]
  Location: Cytoplasm
  Function: Catalyzes the phosphorylation of the 3'-hydroxyl group of dephosphocoenzyme A to form coenzyme A.
  Evidence for the pathway: by sequence model
